Protein: CIP2A (cellular inhibitor of PP2A)
Species: Homo sapiens
Database: PhosphoSitePlus regulatory sites
Protein type: Membrane protein, integral
UniProt: Q8TCG1

Modified sites with a known effect (1):
- S904 phosphorylation: NPETVNLsI______ | function: molecular association, regulation; intracellular localization | process: cell cycle regulation; cytoskeletal reorganization | protein binding: 14-3-3 eta (induced) | note: MTOC localization | PMID 28935709; 36255265
